Variant: CACNA1G mutation
KEGG variant 8913v1, Homo sapiens
Type: Gain of function
Gene: CACNA1G  calcium voltage-gated channel subunit alpha1 G

[Variations]
mutations; OmimVar: 604065

[Networks]
Calcium signaling (nt06528)

[Diseases]
Spinocerebellar ataxia (SCA) (H00063)

[References]
Chemin J et al. De novo mutation screening in childhood-onset cerebellar atrophy identifies gain-of-function mutations in the CACNA1G calcium channel gene. Brain 141:1998-2013 (2018) doi:10.1093/brain/awy145
Prestori F et al. Disrupted Calcium Signaling in Animal Models of Human Spinocerebellar Ataxia (SCA). Int J Mol Sci 21:E216 (2019) doi:10.3390/ijms21010216
